SNR80 (SGD:S000081374)
Organism: Saccharomyces cerevisiae S288C
Type: Gene Ontology causal activity model

Annotated activities:
- SNR80 acts in rRNA pseudouridine synthesis [PMID 15923376]
- SNR80 has rRNA pseudouridylation guide activity [PMID 15306656]
Other statements:
- SNR80 (located in nucleolus) [PMID 15306656]
- SNR80 (part of box H/ACA snoRNP complex) [PMID 15923376]